ANTXR2: pathway-derived functional interactions
Reactome functional interaction network. Organism: Homo sapiens.

- ANTXR2 is acted on by [activation] PDCD6IP.
- ANTXR2 is functionally linked, without direction, to [catalysis, inhibition] FURIN.
- ANTXR2 is functionally linked, without direction, to [shared input] ANTXR1.